MNXR129485: amidase

Reaction: L-Lactoylhydroxamic acid (MNXM168138) + NH4(+) (MNXM729302) = lactamide (MNXM17041) + hydroxylamine (MNXM730229)
Not balanced or not checked.
Compounds:
- L-Lactoylhydroxamic acid (MNXM168138; sabiorkM:24936)
- NH4(+) (MNXM729302; chebi:28938), H4N, charge 1, SMILES [H][N+]([H])([H])[H]
- lactamide (MNXM17041; chebi:75144), C3H7NO2, charge 0, SMILES CC(O)C(N)=O
- hydroxylamine (MNXM730229; chebi:15429), H3NO, charge 0, SMILES [H]ON([H])[H]
EC numbers: 3.5.1.4 (amidase)

The same reaction in each source database:
- SABIO-RK 10155: Hydroxylamine + L-Lactamide = NH3 + L-Lactoylhydroxamic acid
